Autophagy-related protein 18 (gene ATG18, UniProt Q1DKJ3, HMDBP14045)

Organism: Coccidioides immitis RS
Specific function: The PI(3,5)P2 regulatory complex regulates both the synthesis and turnover of phosphatidylinositol 3,5-bisphosphate (PtdIns(3,5)P2). Necessary for proper vacuole morphology. Plays an important role in osmotically-induced vacuole fragmentation. Required for cytoplasm to vacuole transport (Cvt) vesicle formation, pexophagy and starvation-induced autophagy. Involved in correct ATG9 trafficking to the pre-autophagosomal structure. Might also be involved in premeiotic DNA replication (By similarity).

Associated metabolites
PI(3,5)P2

Pathways
Autophagy - other (map04136); Autophagy - yeast (map04138)

Gene Ontology
Biological process: protein transport; autophagy
Cellular component: phagophore assembly site membrane; vacuolar membrane; endosome membrane

References
PMID 19717792, PMID 20516208